Tnks (MGI:MGI:1341087)
Organism: Mus musculus
Type: Gene Ontology causal activity model

Annotated activities:
- Tnks has NAD+ poly-ADP-ribosyltransferase activity [GO_REF:0000008]
- Tnks acts causally upstream of or within peptidyl-threonine phosphorylation [PMID 17026964]
- Tnks acts causally upstream of or within peptidyl-serine phosphorylation [PMID 17026964]
Other statements:
- Tnks (located in cytosol) [PMID 23791195]